Organism: Homo sapiens
Source: CollecTRI2
Regulator class: DNA-binding transcription factor
Content: signed links from curated resources and from text mining of abstracts (ExTRI2); counts in brackets are statements of an increase or a decrease

Activated targets (1):
- AGRP (agouti related neuropeptide): ExTRI2 (4 up, 0 down); PMID 35856496

Regulator: FOXI2 (forkhead box I2)
